Caption: Oxygen-dependent transcriptional regulation of HIFs. Under normoxic conditions, HIF-α protein is continually transcribed and rapidly degraded owing to the posttranslational hydroxylation of highly conserved proline residues by PHDs. Oxygen, Fe2+, and α-KG are substrates in this reaction. HIF-α, with hydroxyl group tags, subsequently interacts with the Von Hippel-Lindau protein (pVHL) E3 ubiquitin ligase complex for degradation via the ubiquitin–proteasome pathway. Under hypoxia, the activities of factor inhibiting HIFs (FIHs) and PHDs are suppressed, and thus HIF-α is stabilized and translocated into the nucleus to bind with HIF-β. Inhibition of PHDs and activation of p38 MAPK mediated by ROS are involved in HIF-α stabilization. With the help of transcriptional coactivators such as cyclic adenosine monophosphate response element-binding protein (CBP) and acetyltransferase (p300), the resultant heterodimeric HIF-α/β dimer binds to HREs and transcriptionally activates the targeted genes involved in malignant phenotypes and protumor mechanisms of PC. Abbreviations: Asn, asparagine; Pro, proline
Paper: Targeting hypoxic tumor microenvironment in pancreatic cancer. Jinxin Tao, et al. J Hematol Oncol. 2021;14:14. PMC7805044, F1
Pathway figure: Oxygen-dependent transcriptional regulation of HIFs
